Arabidopsis thaliana: enzymatic reactions outside pathways, EC 6.3

Source: AraCyc

Reactions:
- L-glutamine + an L-aspartyl-[tRNAAsn] + ATP + H2O => L-glutamate + an L-asparaginyl-[tRNAAsn] + phosphate + ADP + H+ (EC 6.3.5.6; 6.3.5.6-RXN)
   enzyme: asparaginyl-tRNA synthase (glutamine-hydrolyzing), encoded by AT4G32915, AT1G48520, AT4G34880
- a jasmonate + an L-amino acid + ATP => a jasmonoyl-L-amino acid + AMP + pyrophosphate + H+ (EC 6.3.2.52; RXN-18494)
   enzyme: jasmonoyl-amino acid synthetase, encoded by AT2G46370; evidence: PMID 12084835, 17637677, 15258265, 17291501, 19349968, 18247047. Note: JAR1 is a jasmonate:amino acid transferase that plays an important role in jasmonic acid metabolism and jasmonic acid signaling in Arabidopsis thaliana [PMID 15258265, 17291501, 18247047]. It is structurally related to the acyl adenylate-forming firefly luciferase superfamily of enzymes and it has adenylation activity in vitro[PMID 12084835]. In vivo, JAR1 appears to be primarily involved in the production of a jasmonoyl-L-isoleucine (JA-Ile). This compound has been shown to be an active form of jasmonic acid that promotes the interaction between COI1 (an F-box) protein and the JAZ1 repressor protein in Arabidopsis thaliana. In this manner, JA-Ile is believed to help destabilize the JAZ1 repressor and thereby promote JA-responsive transcription [PMID 17637677]. In vitro, JAR1 can catalyze the addition of many different amino acids to jasmonate [PMID 15258265, 17291501, 18247047]. A few of these JA-amino acid conjugates have been identified in Arabidopsis thaliana, including JA-Val, JA-Leu, JA-Phe, and JA-ACC, but their levels do not change in a jar1 mutant suggesting that other enzymes must catalyze the formation of these products in vivo [PMID 15258265]. In vitro analyses of JAR1 show that its Km for isoleucine (0.03 mM), is more than 60-fold lower than its Km for leucine (1.93 mM), phenylalanine (1.84 mM), and valine (2.49 mM) and provide an explanation for the in vivo production of JA-Ile by this enzyme. In addition, although JAR1 can act on (+)-jasmonate and OPC-4 (3-oxo-2-(2Z-pentenyl)-cyclopentane-1-butyric acid) in vitro, it shows the highest rate of activity with (-)-jasmonate[PMID 15258265]. 12-OH-jasmonyl-isoleucine, another JA conjugate identified in Arabidopsis thaliana, can also be formed in vitro by JAR1 but the physiological significance of this reaction is unknown [PMID 17291501]. There is increasing evidence that different stereoisomers of JA-Ile have very different biological activities. For example, initial studies suggested that (-)-JA-Ile was a biologically active phytohormone [PMID 17291501]. However, later work shows that (+)-7-epi-jasmonoyl-L-isoleucine is the biologically active form of the compound [PMID 19349968]. This compound exists at low levels in most commercial preparations of (-)-jasmonoyl-L-isoleucine and may explain the observed biologically activity originally associated with the (-)-JA-Ile stereoisomer. A pure preparation of (-)-JA-Ile does does not promote JAZ/COI1 binding in vitro [PMID 19349968]. Interestingly, the biologically active form, (+)-7-epi-jasmonoyl-L-isoleucine, more closely resembles the potent bacterial phytotoxin coronatine than (-)-jasmonoyl-L-isoleucine does [PMID 19349968, 19377448]. More work will be needed to determine whether JAR1 acts on (+)-7-epi-jasmonate to generate (+)-7-epi-jasmonoyl-L-isoleucine or whether this arises from the spontaneous epimerization of (-)-jasmonoyl-L-isoleucine after it has been synthesized by JAR1. Several jar1 mutants have been identified and studied [PMID 12084835, 18247047, 15258265]. These mutants demonstrate that JAR1 activity is required for wounding responses [PMID 18247047], protection against ozone damage, resistance to fungi and pathogens, and other jasmonate-related responses (see references in [PMID 15258265]). Outside of the realm of jasmonate metabolism, JAR1 can also promote the formation of pA4 (adenosine tetraphosphate) from tripolyphosphate (triphosphate) and ATP in vitro. It therefore remains possible that JAR1 could affect the pools of uncommon nucleoside polyphosphates present in Arabidopsis plants, but, no in vivo confirmation of this activity has been reported to date [PMID 17291501].
   enzyme: jasmonoyl--L-amino acid ligase, encoded by AT4G03400
- 2 D-alanine + ATP => H+ + D-alanyl-D-alanine + phosphate + ADP (EC 6.3.2.4; DALADALALIG-RXN)
   enzyme: D-alanine--D-alanine ligase, encoded by AT3G08840
- UDP-N-acetyl-α-D-muramoyl-L-alanyl-D-glutamate + meso-diaminopimelate + ATP => H+ + UDP-MurNAc-L-Ala-γ-D-Glu-meso-DAP + phosphate + ADP (EC 6.3.2.13; UDP-NACMURALGLDAPLIG-RXN)
   enzyme: UDP-N-acetylmuramoyl-L-alanyl-D-glutamate--2,6-diaminopimelate ligase, encoded by AT1G63680
- benzoate + L-glutamate + ATP => H+ + N-benzoyl-L-glutamate + AMP + pyrophosphate (EC 6.3; RXN-10886)
   enzyme: enzyme, encoded by AT5G51470, AT1G23160, AT1G48670, AT1G48690, AT1G48660
   enzyme: N-benzoyl-L-glutamate synthetase, encoded by GDG1 (AT5G13320); inhibited by salicylate (competitive); evidence: PMID 19189963, 16623903. Note: The PBS3/GH3.12 enzyme is a member of the acyl-adenylate/thioester-forming enzyme family, often referred to as the firefly luciferase family [PMID 12084835, 19189963]. More specifically, it belongs to a subfamily that catalyzes reactions without forming a thioester intermediate [PMID 19189963]. This enzyme has been linked to salicyclic acid accumulation and plant defense responses on the basis of pbs3 mutant phenotypes [PMID 10224270, 17468220, 19189963]. Although PBS3 does not act on salicyclic acid (or other phytohormones tested), in vitro adenylation assays reveal that this enzyme can accept a large number of acyl substrates including benzoate, 4-amino-3-hydroxybenzoate, trans-cinnamate, and others (see [PMID 19189963] for details). It shows a preference for compounds with an aromatic ring that have 4-(para-) substitutions. PBS3 can conjugate amino acids to several of these substrates in vitro with varying levels of specificity. 4-hydroxybenzoic acid (4-HBA) can be conjugated to a number of different amino acids, whereas 4-aminobenzoic acid (pABA) is only conjugated to glutamate [PMID 19189963]. The in vivo substrate(s) for PBS3 remain to be determined, but 4HBA and pABA are the most likely candidates. 4HBA, normally produced at low levels by all plants, is related to a number of biochemical pathways and processes including ubiquinone biosynthesis, specialized metabolite biosynthesis, cell wall metabolism, and plant defense responses. Meanwhile, pABA-Glu, a predicted breakdown product of folate catabolism [PMID 16623903] may also be involved in regulating plant defense by sequestering free pABA away from pathogens [PMID 19189963]. The relationship between PBS3/GH3.12 and salicylate production and signaling in plants requires further investigation. However, salicylic acid appears to negatively regulate the activity of this enzyme, most likely as a competitive inhibitor. In an in vitro assay using pABA, the IC50 for salicylate (SA) is 15 μM [PMID 19189963].
- putrescine + L-glutamate + ATP => H+ + γ-glutamyl-L-putrescine + ADP + phosphate (EC 6.3.1.11; RXN0-3901)
   enzyme: glutamate--putrescine ligase, encoded by AT3G53180
- N1-(5-phospho-β-D-ribosyl)glycinamide + formate + ATP => H+ + N2-formyl-N1-(5-phospho-β-D-ribosyl)glycinamide + ADP + phosphate (EC 6.3.1.21; GARTRANSFORMYL2-RXN)
   enzyme: phosphoribosylglycinamide formyltransferase, encoded by AT1G31220; evidence: PMID 7920700. Note: The cDNA encoding the glycinamide ribonucleotide transformylase (GAR transformylase) that catalyzes the conversion of phosphoribosyl glycineamide to phosphoribosyl N-formylglycineamide has been isolated from Arabidopsis thaliana. The molecular function of the enzyme was confirmed by recombinant expression in E. coli and functional complementation of a GAR transformylase mutant E. coli strain. The GAR transformylase has been confirmed to be N10-formyltetrahydrofolate-dependent, which appears to be the plant specific enzyme in contrast to the additional enzyme that can employ formate being found exclusively in bacteria [PMID 7920700].
- vanillate + L-glutamate + ATP => H+ + N-vanillate-L-glutamate + AMP + pyrophosphate (EC 6.3; RXN-10885)
   enzyme: enzyme, encoded by AT5G51470, AT1G23160, AT1G48670, AT1G48690, AT1G48660
   enzyme: N-vanillate-L-glutamate synthetase, encoded by GDG1 (AT5G13320); evidence: PMID 19189963, 16623903. Note: The PBS3/GH3.12 enzyme is a member of the acyl-adenylate/thioester-forming enzyme family, often referred to as the firefly luciferase family [PMID 12084835, 19189963]. More specifically, it belongs to a subfamily that catalyzes reactions without forming a thioester intermediate [PMID 19189963]. This enzyme has been linked to salicyclic acid accumulation and plant defense responses on the basis of pbs3 mutant phenotypes [PMID 10224270, 17468220, 19189963]. Although PBS3 does not act on salicyclic acid (or other phytohormones tested), in vitro adenylation assays reveal that this enzyme can accept a large number of acyl substrates including benzoate, 4-amino-3-hydroxybenzoate, trans-cinnamate, and others (see [PMID 19189963] for details). It shows a preference for compounds with an aromatic ring that have 4-(para-) substitutions. PBS3 can conjugate amino acids to several of these substrates in vitro with varying levels of specificity. 4-hydroxybenzoic acid (4-HBA) can be conjugated to a number of different amino acids, whereas 4-aminobenzoic acid (pABA) is only conjugated to glutamate [PMID 19189963]. The in vivo substrate(s) for PBS3 remain to be determined, but 4HBA and pABA are the most likely candidates. 4HBA, normally produced at low levels by all plants, is related to a number of biochemical pathways and processes including ubiquinone biosynthesis, specialized metabolite biosynthesis, cell wall metabolism, and plant defense responses. Meanwhile, pABA-Glu, a predicted breakdown product of folate catabolism [PMID 16623903] may also be involved in regulating plant defense by sequestering free pABA away from pathogens [PMID 19189963]. The relationship between PBS3/GH3.12 and salicylate production and signaling in plants requires further investigation. However, salicylic acid appears to negatively regulate the activity of this enzyme, most likely as a competitive inhibitor. In an in vitro assay using pABA, the IC50 for salicylate (SA) is 15 μM [PMID 19189963].
- L-glutamine + an L-glutamyl-[tRNAGln] + ATP + H2O => L-glutamate + an L-glutaminyl-[tRNAGln] + phosphate + ADP + H+ (EC 6.3.5.7; 6.3.5.7-RXN)
   enzyme: glutaminyl-tRNA synthase (glutamine-hydrolyzing), encoded by AT3G25660, AT4G05400, AT5G07360
- (-)-jasmonate + L-isoleucine + ATP => H+ + (-)-jasmonoyl-L-isoleucine + AMP + pyrophosphate (EC 6.3; RXN-10435)
   enzyme: enzyme, encoded by AT1G51780
   enzyme: amidohydrolase-IAR3, encoded by ILL4 (AT1G51760); located in endoplasmic reticulum; evidence: PMID 11923288, 10072397, 9342878, 24052260. Note: A gene family of six members of IAA-amino acid hydrolase has been reported in Arabidopsis. Among them, three have been shown, genetically and/or biochemically, to be physiologically relevant to IAA conjugate hydrolysis. In-vitro assay of purified GST-fusion protein of IAR3 indicates it specifically hydrolyzes IAA-ala. The mutant plant has reduced sensitivity to IAA-ala treatment. Arabidopsis thaliana contains seven genes encoding members of the IAA-amino acid hydrolase family (ILL1, ILL2, ILL3, ILL4, ILL5, AT1G44350, and ilr1). A few have been shown, genetically and/or biochemically, to be physiologically relevant to IAA conjugate hydrolysis [PMID 11923288]. The ILL4 gene (also known IAR3) is expressed most strongly in roots, stems, and flowers. It was initially described as a wound- and jasmonate-induced gene, and named Jasmonate Responsive 3 (JR3) [PMID 9342878]. In vitro assay of purified GST-fusion protein indicated it specifically hydrolyzes (indol-3-yl)acetyl-L-alanine [PMID 10072397]. After a homologue of ILL4 from Nicotiana attenuata (named G-55037) was shown to catalyze the hydrolysis of both (indol-3-yl)acetyl-L-alanine and (+)-7-epi-jasmonoyl-L-isoleucine, the activity of ILL4 against jasmonoyl-animo acid conjugates has been tested. The gene was cloned (without its N-terminal signal peptide) with a His tag and expressed in Escherichia coli, and the recombinant protein was purified. As with the Nicotiana attenuata enzyme, ILL4 was shown to efficiently hydrolyze (+)-7-epi-jasmonoyl-L-isoleucine. In addition, the enzyme was shown to hydrolyze the hydroxylated derivative, (+)-7-epi-12-hydroxyjasmonoyl-L-isoleucine, producing cis-tuberonic acid [PMID 24052260].
   enzyme: (-)-jasmonoyl-isoleucine synthetase, encoded by AT2G46370; evidence: PMID 12084835, 17637677, 15258265, 17291501, 19349968, 18247047. Note: JAR1 is a jasmonate:amino acid transferase that plays an important role in jasmonic acid metabolism and jasmonic acid signaling in Arabidopsis thaliana [PMID 15258265, 17291501, 18247047]. It is structurally related to the acyl adenylate-forming firefly luciferase superfamily of enzymes and it has adenylation activity in vitro[PMID 12084835]. In vivo, JAR1 appears to be primarily involved in the production of a jasmonoyl-L-isoleucine (JA-Ile). This compound has been shown to be an active form of jasmonic acid that promotes the interaction between COI1 (an F-box) protein and the JAZ1 repressor protein in Arabidopsis thaliana. In this manner, JA-Ile is believed to help destabilize the JAZ1 repressor and thereby promote JA-responsive transcription [PMID 17637677]. In vitro, JAR1 can catalyze the addition of many different amino acids to jasmonate [PMID 15258265, 17291501, 18247047]. A few of these JA-amino acid conjugates have been identified in Arabidopsis thaliana, including JA-Val, JA-Leu, JA-Phe, and JA-ACC, but their levels do not change in a jar1 mutant suggesting that other enzymes must catalyze the formation of these products in vivo [PMID 15258265]. In vitro analyses of JAR1 show that its Km for isoleucine (0.03 mM), is more than 60-fold lower than its Km for leucine (1.93 mM), phenylalanine (1.84 mM), and valine (2.49 mM) and provide an explanation for the in vivo production of JA-Ile by this enzyme. In addition, although JAR1 can act on (+)-jasmonate and OPC-4 (3-oxo-2-(2Z-pentenyl)-cyclopentane-1-butyric acid) in vitro, it shows the highest rate of activity with (-)-jasmonate[PMID 15258265]. 12-OH-jasmonyl-isoleucine, another JA conjugate identified in Arabidopsis thaliana, can also be formed in vitro by JAR1 but the physiological significance of this reaction is unknown [PMID 17291501]. There is increasing evidence that different stereoisomers of JA-Ile have very different biological activities. For example, initial studies suggested that (-)-JA-Ile was a biologically active phytohormone [PMID 17291501]. However, later work shows that (+)-7-epi-jasmonoyl-L-isoleucine is the biologically active form of the compound [PMID 19349968]. This compound exists at low levels in most commercial preparations of (-)-jasmonoyl-L-isoleucine and may explain the observed biologically activity originally associated with the (-)-JA-Ile stereoisomer. A pure preparation of (-)-JA-Ile does does not promote JAZ/COI1 binding in vitro [PMID 19349968]. Interestingly, the biologically active form, (+)-7-epi-jasmonoyl-L-isoleucine, more closely resembles the potent bacterial phytotoxin coronatine than (-)-jasmonoyl-L-isoleucine does [PMID 19349968, 19377448]. More work will be needed to determine whether JAR1 acts on (+)-7-epi-jasmonate to generate (+)-7-epi-jasmonoyl-L-isoleucine or whether this arises from the spontaneous epimerization of (-)-jasmonoyl-L-isoleucine after it has been synthesized by JAR1. Several jar1 mutants have been identified and studied [PMID 12084835, 18247047, 15258265]. These mutants demonstrate that JAR1 activity is required for wounding responses [PMID 18247047], protection against ozone damage, resistance to fungi and pathogens, and other jasmonate-related responses (see references in [PMID 15258265]). Outside of the realm of jasmonate metabolism, JAR1 can also promote the formation of pA4 (adenosine tetraphosphate) from tripolyphosphate (triphosphate) and ATP in vitro. It therefore remains possible that JAR1 could affect the pools of uncommon nucleoside polyphosphates present in Arabidopsis plants, but, no in vivo confirmation of this activity has been reported to date [PMID 17291501].
   enzyme: amidohydrolase-ILL6, encoded by AT1G44350; evidence: PMID 11923288, 24052260. Note: Arabidopsis thaliana contains seven genes encoding members of the IAA-amino acid hydrolase family (ILL1, ILL2, ILL3, ILL4, ILL5, ILL6, and ILR1). A few have been shown, genetically and/or biochemically, to be physiologically relevant to IAA conjugate hydrolysis [PMID 11923288]. After a homologue of ILL4 from Nicotiana attenuata (named J1H) was shown to catalyze the hydrolysis of both (indol-3-yl)acetyl-L-alanine and (+)-7-epi-jasmonoyl-L-isoleucine, the activity of ILL4 and the related ILL6 against jasmonoyl-animo acid conjugates was tested [PMID 24052260]. The gene was cloned (without its N-terminal signal peptide) with a His tag and expressed in Escherichia coli, and the recombinant protein was purified. As with the Nicotiana attenuata enzyme, ILL6 was shown to efficiently hydrolyze both (indol-3-yl)acetyl-L-alanine and (+)-7-epi-jasmonoyl-L-isoleucine (although less efficiently than ILL4). In addition, the enzyme was shown to hydrolyze the hydroxylated derivative, (+)-7-epi-12-hydroxyjasmonoyl-L-isoleucine, producing cis-tuberonic acid [PMID 24052260].
- 4-hydroxybenzoate + L-glutamate + ATP => H+ + N-(4-hydroxybenzoyl)-L-glutamate + AMP + pyrophosphate (EC 6.3; RXN-10887)
   enzyme: enzyme, encoded by AT5G51470, AT1G23160, AT1G48670, AT1G48690, AT1G48660
   enzyme: N-(4-hydroxybenzoyl)-L-glutamate synthetase, encoded by GDG1 (AT5G13320); evidence: PMID 19189963, 16623903. Note: The PBS3/GH3.12 enzyme is a member of the acyl-adenylate/thioester-forming enzyme family, often referred to as the firefly luciferase family [PMID 12084835, 19189963]. More specifically, it belongs to a subfamily that catalyzes reactions without forming a thioester intermediate [PMID 19189963]. This enzyme has been linked to salicyclic acid accumulation and plant defense responses on the basis of pbs3 mutant phenotypes [PMID 10224270, 17468220, 19189963]. Although PBS3 does not act on salicyclic acid (or other phytohormones tested), in vitro adenylation assays reveal that this enzyme can accept a large number of acyl substrates including benzoate, 4-amino-3-hydroxybenzoate, trans-cinnamate, and others (see [PMID 19189963] for details). It shows a preference for compounds with an aromatic ring that have 4-(para-) substitutions. PBS3 can conjugate amino acids to several of these substrates in vitro with varying levels of specificity. 4-hydroxybenzoic acid (4-HBA) can be conjugated to a number of different amino acids, whereas 4-aminobenzoic acid (pABA) is only conjugated to glutamate [PMID 19189963]. The in vivo substrate(s) for PBS3 remain to be determined, but 4HBA and pABA are the most likely candidates. 4HBA, normally produced at low levels by all plants, is related to a number of biochemical pathways and processes including ubiquinone biosynthesis, specialized metabolite biosynthesis, cell wall metabolism, and plant defense responses. Meanwhile, pABA-Glu, a predicted breakdown product of folate catabolism [PMID 16623903] may also be involved in regulating plant defense by sequestering free pABA away from pathogens [PMID 19189963]. The relationship between PBS3/GH3.12 and salicylate production and signaling in plants requires further investigation. However, salicylic acid appears to negatively regulate the activity of this enzyme, most likely as a competitive inhibitor. In an in vitro assay using pABA, the IC50 for salicylate (SA) is 15 μM [PMID 19189963].
- a [3-methylcrotonoyl-CoA-carboxylase]-L-lysine + biotin + ATP => a [methylcrotonoyl-CoA carboxylase]-biotin-N6-L-lysine + pyrophosphate + AMP + H+ (EC 6.3.4.11; 6.3.4.11-RXN)
   enzyme: biotin--[methylcrotonoyl-CoA-carboxylase] ligase, encoded by AT2G25710, AT1G37150
- 4-aminobenzoate + L-glutamate + ATP => H+ + N-(4-aminobenzoyl)-L-glutamate + AMP + pyrophosphate (EC 6.3; RXN-10884)
   enzyme: enzyme, encoded by AT5G51470, AT1G23160, AT1G48670, AT1G48690, AT1G48660
   enzyme: N-(4-aminobenzoyl)-L-glutamate synthetase, encoded by GDG1 (AT5G13320); evidence: PMID 19189963, 16623903. Note: The PBS3/GH3.12 enzyme is a member of the acyl-adenylate/thioester-forming enzyme family, often referred to as the firefly luciferase family [PMID 12084835, 19189963]. More specifically, it belongs to a subfamily that catalyzes reactions without forming a thioester intermediate [PMID 19189963]. This enzyme has been linked to salicyclic acid accumulation and plant defense responses on the basis of pbs3 mutant phenotypes [PMID 10224270, 17468220, 19189963]. Although PBS3 does not act on salicyclic acid (or other phytohormones tested), in vitro adenylation assays reveal that this enzyme can accept a large number of acyl substrates including benzoate, 4-amino-3-hydroxybenzoate, trans-cinnamate, and others (see [PMID 19189963] for details). It shows a preference for compounds with an aromatic ring that have 4-(para-) substitutions. PBS3 can conjugate amino acids to several of these substrates in vitro with varying levels of specificity. 4-hydroxybenzoic acid (4-HBA) can be conjugated to a number of different amino acids, whereas 4-aminobenzoic acid (pABA) is only conjugated to glutamate [PMID 19189963]. The in vivo substrate(s) for PBS3 remain to be determined, but 4HBA and pABA are the most likely candidates. 4HBA, normally produced at low levels by all plants, is related to a number of biochemical pathways and processes including ubiquinone biosynthesis, specialized metabolite biosynthesis, cell wall metabolism, and plant defense responses. Meanwhile, pABA-Glu, a predicted breakdown product of folate catabolism [PMID 16623903] may also be involved in regulating plant defense by sequestering free pABA away from pathogens [PMID 19189963]. The relationship between PBS3/GH3.12 and salicylate production and signaling in plants requires further investigation. However, salicylic acid appears to negatively regulate the activity of this enzyme, most likely as a competitive inhibitor. In an in vitro assay using pABA, the IC50 for salicylate (SA) is 15 μM [PMID 19189963].
- a [lipoyl-carrier protein]-L-lysine + (R)-lipoate + ATP => a [lipoyl-carrier protein]-N6-lipoyl-L-lysine + AMP + pyrophosphate + H+ (EC 6.3.1.20; RXN-17127)
   enzyme: lipoate--protein ligase, encoded by AT3G29010
